Olfr46 (MGI:MGI:1333824)
Organism: Mus musculus
Type: Gene Ontology causal activity model

Annotated activities:
- Or13a18 acts causally upstream of or within G protein-coupled receptor signaling pathway [PMID 14611657]
- Or13a18 acts causally upstream of or within sensory perception of smell [PMID 14611657]
- Or13a18 has olfactory receptor activity [PMID 14611657]
Other statements:
- Or13a18 (located in membrane) [PMID 14611657]